EC 4.6.1.24: ribonuclease T1

Reaction catalysed:
- [RNA] containing guanosine + H2O = an [RNA fragment]-3'-guanosine-3'-phosphate + a 5'-hydroxy-ribonucleotide-3'-[RNA fragment]
Other names: Aspergillus oryzae ribonuclease; guanyloribonuclease; RNase N1; RNase N2
Comments:
- A family of related enzymes found in some fungi and bacteria.
- The enzyme is specific for cleavage at the 3'-phosphate group of guanosine in single stranded RNA, and catalyzes a two-stage endonucleolytic cleavage.
- The first reaction produces 5'-hydroxy-phosphooligonucletides and 3'-phosphooligonucleotides ending in Gp with 2',3'-cyclic phosphodiester, which are released from the enzyme.
- The enzyme then hydrolyzes these cyclic compounds in a second reaction that takes place only when all the susceptible 3',5'-phosphodiester bonds have been cyclised.
- The second reaction is a reversal of the first reaction using the hydroxyl group of water instead of the 5'-hydroxyl group of ribose.
- The overall process is that of a phosphorus-oxygen lyase followed by hydrolysis to form the 3'-nucleotides.
- Formerly EC 2.7.7.26, EC 3.1.4.8 and EC 3.1.27.3.
Class: Lyases (EC 4.-.-.-) > Phosphorus-oxygen lyases (EC 4.6.-.-) > Phosphorus-oxygen lyases (EC 4.6.1.-)

Swiss-Prot proteins (21 in 18 organisms):
- Aspergillus clavatus (strain ATCC 1007 / CBS 513.65 / DSM 816 / NCTC 3887 / NRRL 1 / QM 1276 / 107): ACLA_055300 (P00652)
- Aspergillus oryzae (strain ATCC 42149 / RIB 40) (Yellow koji mold): rntA (P00651)
- Aspergillus pallidus: Q7M515
- Aspergillus phoenicis (Aspergillus saitoi): P00653
- Caenorhabditis elegans: pgl-1 (Q9TZQ3), pgl-3 (G5EBV6)
- Caenorhabditis remanei (Caenorhabditis vulgaris): pgl-1 (E3M3V1)
- Fusarium fujikuroi (Bakanae and foot rot disease fungus) (Gibberella fujikuroi): P10282
- Gibberella baccata (Fusarium lateritium): P16411, P16412
- Kitasatospora aureofaciens (Streptomyces aureofaciens): rnaSA3 (P30289), rnaSA (P05798)
- Neurospora crassa (strain ATCC 24698 / 74-OR23-1A / CBS 708.71 / DSM 1257 / FGSC 987): grn (P09646)
- Penicillium brevicompactum: P07446
- Penicillium chrysogenum (Penicillium notatum): P09647
- Pleurotus ostreatus (Oyster mushroom) (Agaricus ostreatus): P81762
- Saccharopolyspora erythraea (Streptomyces erythraeus): P00650
- Trichoderma harzianum (Hypocrea lixii): P26875
- Trichophyton mentagrophytes (strain ATCC MYA-4681 / CBS 112371) (Arthroderma benhamiae): ARB_00194 (D4AVI0)
- Ustilago sphaerogena (Smut fungus): P07736
- Verticillium dahliae (strain VdLs.17 / ATCC MYA-4575 / FGSC 10137) (Verticillium wilt): RTX1 (G2X5B1)
